Vascular Disease in Pre-Diabetes: New Insights Derived from Systems Biology
PMC3366458
